MNXR172769: prostaglandin-endoperoxide synthase

Reaction: Reduced acceptor (MNXM1102420) + (5Z,8Z,11Z,14Z,17Z)-eicosapentaenoate (MNXM727959) + 2 O2 (MNXM735438) = Unknown (MNXM1104963) + Acceptor (MNXM8975) + H2O (WATER)
Not balanced or not checked.
EC numbers: 1.14.99.1 (prostaglandin-endoperoxide synthase)

The same reaction in each source database:
- SABIO-RK 14967: 2 O2 + Eicosapentaenoic acid + Reduced acceptor = Unknown + H2O + Acceptor
